(E)-caffeyl alcohol + NADP(+) = (E)-caffeyl aldehyde + NADPH + H(+)
Rhea reaction RHEA:45728

Left side:
- (E)-caffeyl alcohol: CHEBI:31334; formula C9H10O3, charge 0; SMILES OC/C=C/c1ccc(O)c(O)c1
- NADP(+) [NADP(3−)]: CHEBI:58349; formula C21H25N7O17P3, charge -3; SMILES NC(=O)c1ccc[n+]([C@@H]2O[C@H](COP(=O)([O-])OP(=O)([O-])OC[C@H]3O[C@@H](n4cnc5c(N)ncnc54)[C@H](OP(=O)([O-])[O-])[C@@H]3O)[C@@H](O)[C@H]2O)c1
Right side:
- (E)-caffeyl aldehyde [3,4-dihydroxycinnamaldehyde]: CHEBI:28323; formula C9H8O3, charge 0; SMILES O=C/C=C/c1ccc(O)c(O)c1
- NADPH [NADPH(4−)]: CHEBI:57783; formula C21H26N7O17P3, charge -4; SMILES NC(=O)C1=CN([C@@H]2O[C@H](COP(=O)([O-])OP(=O)([O-])OC[C@H]3O[C@@H](n4cnc5c(N)ncnc54)[C@H](OP(=O)([O-])[O-])[C@@H]3O)[C@@H](O)[C@H]2O)C=CC1
- H(+) [hydron]: CHEBI:15378; formula H, charge 1; SMILES [H+]
Reaction SMILES (left to right): OC/C=C/C1=CC=C(O)C(O)=C1.NC(=O)C1=CC=C[N+]([C@@H]2O[C@H](COP(=O)([O-])OP(=O)([O-])OC[C@H]3O[C@@H](N4C=NC5=C4N=CN=C5N)[C@H](OP(=O)([O-])[O-])[C@@H]3O)[C@@H](O)[C@H]2O)=C1>>[H]C(=O)/C=C/C1=CC(O)=C(O)C=C1.NC(=O)C1=CN([C@@H]2O[C@H](COP(=O)([O-])OP(=O)([O-])OC[C@H]3O[C@@H](N4C=NC5=C4N=CN=C5N)[C@H](OP(=O)([O-])[O-])[C@@H]3O)[C@@H](O)[C@H]2O)C=CC1.[H+]
Status: approved, chemically balanced.
Cross-references: KEGG R06571

Enzymes curated in Swiss-Prot (38 proteins, 18 organisms):
- Arabidopsis thaliana (Mouse-ear cress): CAD5, Cinnamyl alcohol dehydrogenase 5 (O49482; physiological direction right-to-left; experimental; PMID:14745009); CAD6, Probable cinnamyl alcohol dehydrogenase 6 (O65621; physiological direction right-to-left; by similarity); CAD4, Cinnamyl alcohol dehydrogenase 4 (P48523; physiological direction right-to-left; experimental; PMID:14745009); CAD1, Probable cinnamyl alcohol dehydrogenase 1 (Q9CAI3; physiological direction right-to-left; by similarity); CAD3, Cinnamyl alcohol dehydrogenase 3 (Q9SJ10; physiological direction right-to-left; experimental; PMID:14745009); CAD2, Cinnamyl alcohol dehydrogenase 2 (Q9SJ25; physiological direction right-to-left; experimental; PMID:14745009)
- Ocimum basilicum (Sweet basil): CAD1, Cinnamyl alcohol dehydrogenase 1 (Q2KNL5; physiological direction right-to-left; experimental; PMID:16150417)
- Oryza sativa subsp. japonica (Rice): CAD5, Probable cinnamyl alcohol dehydrogenase 5 (Q0J6T3; physiological direction right-to-left; by similarity); CAD7, Cinnamyl alcohol dehydrogenase 7 (Q0JA75; physiological direction right-to-left; experimental; PMID:19116760); CAD9, Probable cinnamyl alcohol dehydrogenase 9 (Q10PS6; physiological direction right-to-left; by similarity); CAD4, Putative cinnamyl alcohol dehydrogenase 4 (Q2R114; physiological direction right-to-left; by similarity); CAD3, Probable cinnamyl alcohol dehydrogenase 3 (Q337Y2; physiological direction right-to-left; by similarity); CAD8D, Probable cinnamyl alcohol dehydrogenase 8D (Q6ERW5; physiological direction right-to-left; by similarity); CAD8C, Probable cinnamyl alcohol dehydrogenase 8C (Q6ERW7; physiological direction right-to-left; by similarity); CAD8B, Probable cinnamyl alcohol dehydrogenase 8B (Q6ERW9; physiological direction right-to-left; by similarity); CAD8A, Probable cinnamyl alcohol dehydrogenase 8A (Q6ERX1; physiological direction right-to-left; by similarity); CAD2, Cinnamyl alcohol dehydrogenase 2 (Q6ZHS4; physiological direction right-to-left; experimental; PMID:16443696); CAD6, Probable cinnamyl alcohol dehydrogenase 6 (Q7XWU3; physiological direction right-to-left; by similarity); CAD1, Probable cinnamyl alcohol dehydrogenase 1 (Q8H859; physiological direction right-to-left; by similarity)
- Zea mays (Maize): CAD, Probable cinnamyl alcohol dehydrogenase (O24562; physiological direction right-to-left; experimental; PMID:9675900)
- Aralia cordata (Udo) (Cordate spikenard): CAD1, Probable cinnamyl alcohol dehydrogenase 1 (P42495; physiological direction right-to-left; by similarity)
- Capsicum annuum (Capsicum pepper): CAD1, Cinnamyl alcohol dehydrogenase 1 (B5LAT8; physiological direction right-to-left; by similarity)
- Eucalyptus botryoides (Southern mahogany) (Eucalyptus saligna subsp. botryoides): CAD1, Probable cinnamyl alcohol dehydrogenase (P50746; physiological direction right-to-left; by similarity)
- Eucalyptus globulus (Tasmanian blue gum): CAD, Probable cinnamyl alcohol dehydrogenase (O64969; physiological direction right-to-left; by similarity)
- Eucalyptus gunnii (Cider gum): CAD2, Probable cinnamyl alcohol dehydrogenase 2 (P31655; physiological direction right-to-left; by similarity); CAD1, Probable cinnamyl alcohol dehydrogenase 1 (Q42726; physiological direction right-to-left; by similarity)
- Lolium perenne (Perennial ryegrass): Probable cinnamyl alcohol dehydrogenase (O22380; physiological direction right-to-left; by similarity)
- Medicago sativa (Alfalfa): CAD2, Probable cinnamyl alcohol dehydrogenase (P31656; physiological direction right-to-left; by similarity)
- Nicotiana tabacum (Common tobacco): CAD14, Probable cinnamyl alcohol dehydrogenase 1 (P30359; physiological direction right-to-left; by similarity); CAD19, Probable cinnamyl alcohol dehydrogenase 2 (P30360; physiological direction right-to-left; by similarity)
- Picea abies (Norway spruce) (Picea excelsa): CAD2, Probable cinnamyl alcohol dehydrogenase 2 (O82035; physiological direction right-to-left; by similarity); CAD7, Probable cinnamyl alcohol dehydrogenase 7/8 (Q08350; physiological direction right-to-left; by similarity)
- Pinus radiata (Monterey pine) (Pinus insignis): CAD, Probable cinnamyl alcohol dehydrogenase (Q40976; physiological direction right-to-left; by similarity)
- Pinus taeda (Loblolly pine): Probable cinnamyl alcohol dehydrogenase (P41637; physiological direction right-to-left; by similarity)
- Populus deltoides (Eastern poplar) (Eastern cottonwood): Probable cinnamyl alcohol dehydrogenase (P31657; physiological direction right-to-left; by similarity)
- Pseudotsuga menziesii (Douglas-fir) (Abies menziesii): Probable cinnamyl alcohol dehydrogenase 1 (P85913; physiological direction right-to-left; by similarity); Probable cinnamyl alcohol dehydrogenase 2 (P85916; physiological direction right-to-left; by similarity)
- Saccharum officinarum (Sugarcane): CAD, Probable cinnamyl alcohol dehydrogenase (O82056; physiological direction right-to-left; by similarity)

Literature: PMID:14745009
